Category: Early myoclonic encephalopathy
Organism: Homo sapiens
Source: DisGeNet, disease

Members (2):
- SIK1, SLC25A22